microRNA: hsa-miR-520g-3p
Species: Mus musculus
Database: miRTarBase
Content: experimentally tested microRNA to target interactions; genes are those of the organism named

Weak evidence from HITS-CLIP聽, PMID 24038734 (2):
Fem1a Piwil2
